Fh1: innate immunity interactions
Curated in InnateDB. Organism: Mus musculus.

- Stat4 interacts with Fh1 (transcriptional regulation; Fh1 dna). chromatin immunoprecipitation array, CD4-positive helper T cell, PMID 19710469